Staphylococcus epidermidis RP62A’s Metabolic Network: Validation and Intervention Strategies
Staphylococcus epidermidis RP62A’s Metabolic Network: Validation and Intervention Strategies. Francisco Guil, et al. Metabolites. 2022 Sep;12(9):808. PMC9503974, F3

Sulfur pathway from S. epidermidis RP62A metabolism (KEGG database). The pathway for cysteine synthesis is highlighted in pink.
